Main signaling pathways involved in mitochondria-mediated cardioprotection by ischemic preconditioning (IPC)
Mitochondrial angiotensin receptors and cardioprotective pathways. Nelson Escobales, et al. Am J Physiol Heart Circ Physiol. 2019 Jun 1;316(6):H1426-H1438. PMC6620675, F2

Main signaling pathways involved in mitochondria-mediated cardioprotection by ischemic preconditioning (IPC). IPC is triggered by ligands (i.e., adenosine, bradykinin, and opioids, among others) that through receptor-mediated processes stimulate signaling pathways involved in cardioprotection. Prosurvival kinases involved in these pathways [phosphatidylinositol 3-kinase (PI3K)-Akt and Ras-Raf-MEK1/2-ERK1/2] are activated and translocated to the mitochondria to exert protective action. Both pathways lead to inhibition of GSK-3β, which blocks the mitochondrial permeability transition pores (mPTP). Also, the activation of the PI3K-Akt signaling mechanism, promote activation of PKCє through the endothelial nitric oxide synthase (eNOS)-nitric oxide (NO)-PKG pathway. Stimulation of mitoKATP channel leads to reduced mitochondrial potential and inhibition of mPTP opening. Reactive oxygen species (ROS) generation by stimulation of respiratory chain activity promotes the continuous stimulation of PKCε and cardioprotection.
